Regulated entity: TICAM2
Type: protein
Organism: Homo sapiens
Identifier: Q86XR7
Protein name: TIR domain-containing adapter molecule 2

Curated causal relations that act on it:
TLR2 (Toll-like receptor 2) up-regulates the activity of TICAM2 by binding.
  Evidence (PMID 22664090; Mus musculus): To initiate the innate immune response, Toll-like receptors (TLRs) associate with cytoplasmic adaptor proteins through TIR (Toll/interleukin-1 receptor) domain interactions. The four principal signaling adaptor proteins include MyD88, MAL, TRIF and TRAM, and the fifth protein SARM, involved in negative regulation of TLR pathways, is usually considered a part of the TIR domain-containing adaptor protein group

TLR4 (Toll-like receptor 4) up-regulates TICAM2 by binding.
  Evidence (PMID 18221795; Homo sapiens): Mappit analysis of early toll-like receptor signalling events.

TLR9 (Toll-like receptor 9) up-regulates the activity of TICAM2 by binding.
  Evidence (PMID 22664090; Mus musculus): To initiate the innate immune response, Toll-like receptors (TLRs) associate with cytoplasmic adaptor proteins through TIR (Toll/interleukin-1 receptor) domain interactions. The four principal signaling adaptor proteins include MyD88, MAL, TRIF and TRAM, and the fifth protein SARM, involved in negative regulation of TLR pathways, is usually considered a part of the TIR domain-containing adaptor protein group

TLRs (protein family: TLR4, TLR3, TLR5, TLR2, TLR1, TLR10, TLR9, TLR8, TLR7, TLR6) up-regulates the activity of TICAM2 by binding.
  Evidence (PMID 20404851; Homo sapiens): These differences are explained by the discovery of TIR domain'containing adaptor molecules, including MyD88, TIRAP (Mal), TRIF and TRAM, which are recruited by distinct TLRs and activate distinct signaling pathways

PRKCE (Protein kinase C epsilon type) up-regulates TICAM2 by phosphorylation at Ser16 (NSCPLSLsWGKRHSV).
  Evidence (PMID 16757566; Homo sapiens): Here we show that tram is transiently phosphorylated by pkcepsilon on serine-16 our study provides a possible target for these molecules in lps signaling. Dag may activate pkc?, Leading to the phosphorylation and activation of tram.